Tripelennamine Drug Metabolism Action Pathway (PW144899)

Organism: Homo sapiens
Category: Drug Action

Compounds and other labels in the diagram:
Tripelennamine